[Methionine synthase]-cob(I)alamin
KEGG compound C22880

Properties:
  Formula: C62H89CoN13O14P. C7H8N4O2R2

Pathways:
  Cobalamin transport and metabolism (map04980)

Comment:
  Generic compound in reaction hierarchy

Cross-references:
  PubChem: 497620232
